Pathway: spermidine biosynthesis
Organism: Synechococcus sp. (strain ATCC 27144 / PCC 6301 / SAUG 1402/1) (Anacystis nidulans)

Class: Amine and polyamine biosynthesis

Sub-pathway: spermidine from putrescine
Step 1 of 1: Polyamine aminopropyltransferase, gene speE (syc0896_c), UniProt Q5N3N4, EC 2.5.1.16
  S-adenosyl 3-(methylsulfanyl)propylamine + putrescine = S-methyl-5'-thioadenosine + spermidine + H(+) [RHEA:12721]
  Location: Cytoplasm
  Evidence for the pathway: by sequence model
